MNXR115780: citrate-lyase deacetylase

Reaction: H(+) + acetate + O-[2'-(5-phosphoribosyl)-3'-dephospho-CoA]-L-serine residue = S-acetyl-O-[2'-(5-phosphoribosyl)-3'-dephospho-CoA]-L-serine(3-) residue + H2O
Mass and charge balanced.
Compounds:
- H(+) (MNXM1; mnx:PROTON), H, charge 1, SMILES [H+]
- acetate (MNXM26; chebi:30089), C2H3O2, charge -1, SMILES CC(=O)[O-]
- O-[2'-(5-phosphoribosyl)-3'-dephospho-CoA]-L-serine residue (MNXM728735; chebi:82683), C29H44N8O21P3S*2, charge -3, SMILES [*]N[C@@H](COP(=O)([O-])OC[C@H]1O[C@H](O[C@@H]2[C@H](O)[C@@H](COP(=O)([O-])OP(=O)([O-])OCC(C)(C)[C@@H](O)C(=O)NCCC(=O)NCCS)O[C@H]2N2C=NC3=C2N=CN=C3N)[C@H](O)[C@@H]1O)C([*])=O
- S-acetyl-O-[2'-(5-phosphoribosyl)-3'-dephospho-CoA]-L-serine(3-) residue (MNXM730565; chebi:137976), C31H46N8O22P3S*2, charge -3, SMILES [*]N[C@@H](COP(=O)([O-])OC[C@H]1O[C@H](O[C@@H]2[C@H](O)[C@@H](COP(=O)([O-])OP(=O)([O-])OCC(C)(C)[C@@H](O)C(=O)NCCC(=O)NCCSC(C)=O)O[C@H]2N2C=NC3=C2N=CN=C3N)[C@H](O)[C@@H]1O)C([*])=O
- H2O (WATER; mnx:WATER), H2O, charge 0, SMILES [H]O[H]
EC numbers: 3.1.2.16 (citrate-lyase deacetylase)

The same reaction in each source database:
- MetaCyc CITRATE-PRO-3S-LYASE-THIOLESTERASE-RXN: an acetyl-holo [citrate lyase acyl-carrier protein] + H2O => a holo [citrate lyase acyl-carrier protein] + acetate + H+
